atlastin
KEGG ortholog K17339
Symbol: ATL
EC: 3.6.5.-

Diseases:
  Hereditary sensory and autonomic neuropathy (H00265)
  Hereditary spastic paraplegia (H00266)

Functional classification:
  KEGG Orthology (KO) > Brite Hierarchies > Protein families: genetic information processing > Membrane trafficking
  Membrane trafficking > Endoplasmic reticulum (ER) - Golgi transport > Others > Others
  Membrane trafficking > Autophagy > ER-phagy > ER-phagy recepters

Genes in model organisms:
  Homo sapiens (human): ATL3, ATL1, ATL2
  Mus musculus (house mouse): Atl3, Atl2, Atl1
  Drosophila melanogaster (fruit fly): atl
  Caenorhabditis elegans (nematode): atln-2, atln-1
  Rattus norvegicus (rat): Atl2, Atl3, Atl1
  Danio rerio (zebrafish): atl2, atl3, atl1, zgc:158270

Cross-references:
  TC: 1.N.5.1 8.A.109.1.5

References:
  Hu J et al. A class of dynamin-like GTPases involved in the generation of the tubular ER network. Cell 138:549-61 (2009) doi:10.1016/j.cell.2009.05.025
